One subsystem of Human-GEM, a genome-scale metabolic model of Homo sapiens: 28 reactions and 23 genes.

- 2-amino-3-oxoadipate + H+ -> 5-aminolevulinate + CO2 in the mitochondria. 5-aminolevulinate synthase (2-amino-3-oxoadipate to 5-aminolevulinate) (EC 2.3.1.37), encoded by ALAS1 or ALAS2 or CPNE7. PMID 7592562.
- 2 5-aminolevulinate -> H+ + 2 H2O + porphobilinogen in the cytosol. 5-aminolevulinate hydro-lyase (adding 5-aminolevulinate and cyclizing (EC 4.2.1.24), encoded by ALAD. PMID 15144063, 2394940.
- H2O + 4 porphobilinogen -> 4 H+ + hydroxymethylbilane + 4 NH3 in the cytosol. hydroxymethylbilane synthase (porphobilinogen) (EC 2.5.1.61), encoded by HMBS. PMID 1418238.
- hydroxymethylbilane -> H2O + uroporphyrinogen III in the cytosol. Hydroxymethylbilane hydro-lyase(cyclizing) (EC 4.2.1.75), encoded by UROS. PMID 3138984, 6466301, 7092213.
- 4 H+ + uroporphyrinogen III -> 4 CO2 + coproporphyrinogen III in the cytosol. Uroporphyrinogen-III carboxy-lyase (EC 4.1.1.37), encoded by UROD.
- coproporphyrinogen III + 2 H+ + O2 -> 2 CO2 + 2 H2O + protoporphyrinogen IX in the cytosol. Coproporphyrinogen:oxygen oxidoreductase(decarboxylating) (EC 1.3.3.3), encoded by CPOX. PMID 11248690, 16176984, 16239244.
- 3 O2 + protoporphyrinogen IX -> 3 H2O2 + protoporphyrin in the cytosol. protoporphyrinogen-IX:oxygen oxidoreductase (EC 1.3.3.4), encoded by PPOX.
- Fe2+ + protoporphyrin -> 2 H+ + heme in the cytosol. Ferrochelatase, Cytosol (EC 4.98.1.1), no gene assigned. PMID 21749716.
- globin + heme -> hemoglobin in the cytosol. globin to hemoglobin conversion, no gene assigned.
- 3 FADH2 + 2 H+ + hemoglobin + 3 O2 -> biliverdin + CO + 3 FAD + Fe3+ + globin + 3 H2O in the cytosol. heme oxygenase (biliverdin-producing) (hemoglobin) (EC 1.14.14.18), encoded by HMOX1 or HMOX2.
- biliverdin + H+ + NADH -> bilirubin + NAD+ in the cytosol. Bilirubin:NAD+ oxidoreductase (EC 1.3.1.24), encoded by BLVRB or BLVRA.
- biliverdin + H+ + NADPH -> bilirubin + NADP+ in the cytosol. Bilirubin:NADP+ oxidoreductase (EC 1.5.1.30, 1.3.1.24), encoded by BLVRB or BLVRA.
- farnesyl-PP + H2O + heme -> PPi + Fe(II)-heme o in the cytosol. heme o synthase (heme) (EC 2.5.1.-, 2.5.1.141), encoded by COX10.
- 1.5 O2 + protoporphyrinogen IX -> 3 H2O + protoporphyrin in the cytosol. Protoporphyrinogen Oxidase (Aerobic), no gene assigned. PMID 21749716.
- coproporphyrinogen III + 3 O2 -> coproporphyrin III + 3 H2O2 in the cytosol. coproporphyrinogen III oxidation to coproporphyrin III, no gene assigned. PMID 11281297.
- 3 O2 + uroporphyrinogen III -> 3 H2O2 + uroporphyrin III in the cytosol. uroporphyrinogen III oxidation to uroporphyrin III, encoded by CYP1A2. PMID 11281297.
- hydroxymethylbilane -> H2O + uroporphyrinogen I in the cytosol. hydroxymethylbilane cyclisation (uroporphyrinogen I), no gene assigned.
- 3 O2 + uroporphyrinogen I -> 3 H2O2 + uroporphyrin I in the cytosol. uroporphyrinogen I oxidation to uroporphyrin I, no gene assigned. PMID 11281297.
- 4 H+ + uroporphyrinogen I -> 4 CO2 + coproporphyrinogen I in the cytosol. Uroporphyrinogen I carboxy-lyase (EC 4.1.1.37), encoded by UROD. PMID 17360334.
- coproporphyrinogen I + 3 O2 -> coproporphyrin I + 3 H2O2 in the cytosol. coproporphyrinogen I oxidation to coproporphyrin I, no gene assigned. PMID 11281297.
- 3 O2 + protoporphyrinogen IX -> 3 H2O2 + protoporphyrin in the mitochondria. protoporphyrinogen-IX:oxygen oxidoreductase (EC 1.3.3.4), encoded by PPOX. PMID 14535846, 16621625, 9578577.
- Fe2+ + protoporphyrin -> 2 H+ + heme in the mitochondria. Ferrochelatase, Mitochondrial (EC 4.98.1.1), encoded by FECH. PMID 7983009, 11175906, 11215517, 11853551, 11947230, 1624416, 182145, 2310748, 3196293, 3702737, 406931, 6425295, 7309736, 8818224, 9712849, 9808757.
- apocytochrome-C + heme -> cytochrome-C in the mitochondria. Cytochrome c apocytochrome-c-lyase (EC 4.4.1.17), encoded by HCCS.
- farnesyl-PP + H2O + heme -> PPi + Fe(II)-heme o in the mitochondria. heme o synthase (heme) (EC 2.5.1.-, 2.5.1.141), encoded by COX10.
- 3 O2 + 2 protoporphyrinogen IX -> 6 H2O + 2 protoporphyrin in the mitochondria. Protoporphyrinogen Oxidase, Mitochondrial (EC 1.3.3.4), encoded by PPOX. PMID 8771201.
- farnesyl-PP + H2O + heme -> PPi + Fe(II)-heme o in the nucleus. heme o synthase (heme) (EC 2.5.1.-, 2.5.1.141), encoded by COX10.
- 4 Fe2+ + 4 H+ + O2 -> 4 Fe3+ + 2 H2O in the extracellular. Fe(II):oxygen oxidoreductase (EC 1.16.3.1), encoded by CP or HPS3 or FXN or FTH1 or FTMT. PMID 16405854, 2154449, 9162052, 9722559.
- ascorbate + 2 Fe3+ -> dehydroascorbic acid + 2 Fe2+ + 2 H+ in the extracellular. cytochrome b reductase (ascorbate) (EC 1.-.-.-), encoded by CYBRD1.

Genes: CP, HPS3, FXN, FTH1, FTMT, ALAS1, ALAS2, CPNE7, ALAD, HMBS, UROS, UROD, CPOX, PPOX, HCCS, HMOX1, HMOX2, BLVRB, BLVRA, CYP1A2, CYBRD1, FECH, COX10

Subsystem: Porphyrin metabolism